Pathway figure: Proposed model of SE-induced progenitor proliferation: Pilocarpine-induced SE triggers glutamate release, resulting in excitotoxicity, inflammation and reactive microgliosis in the SGZ
Paper: IGF-1 Receptor-Mediated ERK/MAPK Signaling Couples Status Epilepticus to Progenitor Cell Proliferation in the Subgranular Layer of the Dentate Gyrus. YUN-SIK CHOI, et al. Glia. ;56(7):791-800. PMC4152854, F7
Possible Homo sapiens genes, matched automatically to the figure's text: MAPK11, IGF1, MAPK12, MAPK1, MAPK14, MAPK10, MAPK8, MAPK9, MAPK3, MAPK13

Caption: Proposed model of SE-induced progenitor proliferation: Pilocarpine-induced SE triggers glutamate release, resulting in excitotoxicity, inflammation and reactive microgliosis in the SGZ. In reactive microglia CRE-dependent transcription is activated (see ), thus leading to the expression of IGF-1. IGF-1 stimulates MAPK pathway activation, which in turn stimulates progenitor proliferation at 2-days post SE. [Color figure can be viewed in the online issue, which is available at www.interscience.wiley.com.]
